Geranylgeranyl diphosphate biosynthesis in African swine fever virus (isolate Tick/Malawi/Lil 20-1/1983) (ASFV)

Class: Isoprenoid biosynthesis

Sub-pathway: geranylgeranyl diphosphate from farnesyl diphosphate and isopentenyl diphosphate
Step 1 of 1: Trans-prenyltransferase, gene Mal-082, UniProt Q8V9T7, EC 2.5.1.-, 2.5.1.1, 2.5.1.29, 2.5.1.10
  isopentenyl diphosphate + dimethylallyl diphosphate = (2E)-geranyl diphosphate + diphosphate [RHEA:22408]
  isopentenyl diphosphate + (2E)-geranyl diphosphate = (2E,6E)-farnesyl diphosphate + diphosphate [RHEA:19361]
  isopentenyl diphosphate + (2E,6E)-farnesyl diphosphate = (2E,6E,10E)-geranylgeranyl diphosphate + diphosphate [RHEA:17653]
  isopentenyl diphosphate + (2E,6E,10E)-geranylgeranyl diphosphate = (2E,6E,10E,14E)-geranylfarnesyl diphosphate + diphosphate [RHEA:25694]
  Cofactors: Mg(2+)
  Location: Host endoplasmic reticulum. Host membrane; Single-pass membrane protein
  Function: Trans-prenyltransferase that catalyzes the sequential condensation of isopentenyl diphosphate (IPP) with different allylic diphosphates, such as dimethylallyl diphosphate (DMAPP), geranyl diphosphate (GPP), farnesyl diphosphate (FPP) and geranylgeranyl diphosphate (GGPP), farnesyl diphosphate being the best allylic substrate.
